A drug

## Properties
  Formula: C29H25FN4O5
  Exact mass: 528.1809
  Mol weight: 528.53

## Efficacy
  Antineoplastic, Receptor tyrosine kinase inhibitor

## Targets
  VEGFR2 (KDR)
  MET
  AXL
  TYRO3
  MERTK

## Pathways of the targets
  MAPK signaling pathway (hsa04010)
  Ras signaling pathway (hsa04014)
  PI3K-Akt signaling pathway (hsa04151)
  Pathways in cancer (hsa05200)
  Proteoglycans in cancer (hsa05205)

## Class
  Antineoplastic
  DG01918  Tyrosine kinase inhibitor
  DG01917  Receptor tyrosine kinase inhibitor

Name of this drug: Zanzalintinib (USAN/INN)
KEGG drug D12650

## Classification
  Drug groups > Antineoplastic > DG01918  Tyrosine kinase inhibitor > DG01917  Receptor tyrosine kinase inhibitor > DG03273  Zanzalintinib
  Target-based classification of drugs > Protein kinases > Receptor tyrosine kinases (RTK) > VEGFR family > VEGFR2 (KDR)
  Target-based classification of drugs > Protein kinases > Receptor tyrosine kinases (RTK) > MET family > MET
  Target-based classification of drugs > Protein kinases > Receptor tyrosine kinases (RTK) > AXL family > AXL
  Target-based classification of drugs > Protein kinases > Receptor tyrosine kinases (RTK) > AXL family > TYRO3
  Target-based classification of drugs > Protein kinases > Receptor tyrosine kinases (RTK) > AXL family > MERTK

## Comment
  Treatment of solid tumors
  Chemical structure group: DG03273

## Cross-references
  CAS: 2367004-54-2
  PubChem: 497621063
